Dieldrin
Anopheles stephensi, Comparative Toxicogenomics Database, MeSH D004026

Interactions in context:
- RDL protein mutant form results in decreased susceptibility to Dieldrin (PMID 12510900)
